# phospholipid-translocating ATPase
KEGG ortholog K01530
EC: 7.6.2.1

Diseases:
- Progressive familial intrahepatic cholestasis (H00624)
- Benign recurrent intrahepatic cholestasis (H02192)
- Intrahepatic cholestasis of pregnancy (H02193)

Functional classification:
- KEGG Orthology (KO) > Not Included in Pathway or Brite > Unclassified: metabolism > Enzymes with EC numbers
- Enzymes > 7. Translocases > 7.6  Catalysing the translocation of other compounds > 7.6.2  Linked to the hydrolysis of a nucleoside triphosphate > 7.6.2.1  P-type phospholipid transporter

Genes in model organisms:
- Homo sapiens (human): ATP8B3, ATP10B, ATP9B, ATP8B1, ATP10A, ATP8B2, ATP10D, ATP8B4
- Mus musculus (house mouse): Atp10a, Atp10d, Atp8b4, Atp10b, Atp8b5, Atp9b, Atp8b2, Atp8b1, Atp8b3
- Drosophila melanogaster (fruit fly): ATP8B, CG31729, CG33298
- Caenorhabditis elegans (nematode): tat-6, tat-5, tat-2, tat-4, tat-3
- Saccharomyces cerevisiae (budding yeast): DNF2, DNF1, NEO1, DNF3
- Arabidopsis thaliana (thale cress): ACA.l, AT1G17500, AT1G26130, AT1G54280, AT1G68710, AT1G72700, AT3G13900, AT3G25610, AT3G27870, ALA2
- Rattus norvegicus (rat): Atp9b, Atp8b1, Atp8b3, Atp10b, Atp8b4, Atp10d, Atp10a, Atp8b2, Atp8b5
- Danio rerio (zebrafish): atp8b1, atp8b5a, atp8b2, atp8b4, atp8b5b, atp10b, atp8b3, atp10a, atp9b, atp10d
- Schizosaccharomyces pombe (fission yeast): dnf2, neo1, SPOM_SPAC4F10.16C, dnf1
- Oryza sativa japonica (Japanese rice): 4337521, 4341075, 4341328, 4345437, 4350436, 9271365

Cross-references:
- GO: 0140326

References:
- Pawlikowska L et al. A mouse genetic model for familial cholestasis caused by ATP8B1 mutations reveals perturbed bile salt homeostasis but no impairment in bile secretion. Hum Mol Genet 13:881-92 (2004) doi:10.1093/hmg/ddh100
- Wang L et al. A novel aminophospholipid transporter exclusively expressed in spermatozoa is required for membrane lipid asymmetry and normal fertilization. Dev Biol 267:203-15 (2004) doi:10.1016/j.ydbio.2003.11.004
- Xu P et al. Identification of a novel mouse P4-ATPase family member highly expressed during spermatogenesis. J Cell Sci 122:2866-76 (2009) doi:10.1242/jcs.047423
